a mycofactocinone (cpd44340) in ModelSEED biochemistry

formula C19H24NO8R, charge 0; SMILES *O[C@H]1[C@H](O)[C@@H](O)[C@H](Oc2ccc(CC3NC(=O)C(=O)C3(C)C)cc2)O[C@@H]1CO

Synonyms: MMFT-n; an oxidized MFT; an oxidized mycofactocin

MetaCyc Mycofactocinones

Consumed in:
- (4R,6R)-cis-Carveol + a mycofactocinone <=> Carvol + a mycofactocinol (rxn57146)
- (-)-trans-Carveol + a mycofactocinone <=> Carvol + a mycofactocinol (rxn57304)
- (+)-trans-Carveol + a mycofactocinone <=> (+)-(S)-Carvone + a mycofactocinol (rxn57306)
- Ethanol + a mycofactocinone <=> Acetaldehyde + a mycofactocinol (rxn57390)
- (1R,2R,4S)-Limonene-1,2-diol + a mycofactocinone <=> (1R,4S)-1-Hydroxy-2-oxolimonene + a mycofactocinol (rxn58242)
- (4S,6S)-cis-Carveol + a mycofactocinone <=> (+)-(S)-Carvone + a mycofactocinol (rxn59046)
- H2O + Formaldehyde + a mycofactocinone <=> Formate + H+ + a mycofactocinol (rxn60260)
- Methanol + a mycofactocinone <=> Formaldehyde + a mycofactocinol (rxn60297)
- Limonene-1,2-diol + a mycofactocinone <=> (1S,4R)-1-Hydroxy-2-oxolimonene + a mycofactocinol (rxn60559)